# SDHB
Type: protein
Organism: Homo sapiens
Identifier: P21912
Protein name: Succinate dehydrogenase [ubiquinone] iron-sulfur subunit, mitochondrial

Curated causal relations that act on it:
- SDHAF2 (Succinate dehydrogenase assembly factor 2, mitochondrial) up-regulates SDHB by binding.
  Evidence (PMID 19628817; Homo sapiens): Sdh5 is required for sdh activity and stability / the sdh1-sdh5 interaction is likely to be functionally important because the sdh5_ mutant lacks sdh activity
- iron-sulfur cluster (small molecule) up-regulates the activity of SDHB by chemical activation.
  Evidence (PMID 26083061): Succinate dehydrogenase subunit B contains three Fe-S clusters  The enzymatic activity of both proteins depends on the presence of intact Fe-S clusters